(Fru)1 (Fruf)1
KEGG glycan G09678

Properties
- Mass: 342.3
- Composition: (Fru)1 (Fruf)1

Cross-references
- CCSD
- GlyTouCan: G56515PH
- JCGGDB: JCGG-STR014876
